Organism: Homo sapiens

Receptors in cell-cell communication lists:
EGFR (Epidermal growth factor receptor): listed by MetaLinksDB; metabolite binding; score 999; metabolite inhibition
EPHB3 (Ephrin type-B receptor 3): listed by MetaLinksDB; metabolite inhibition; score 313
ERBB2 (Receptor tyrosine-protein kinase erbB-2): listed by MetaLinksDB; metabolite binding; score 862; metabolite inhibition
ERBB4 (Receptor tyrosine-protein kinase erbB-4): listed by MetaLinksDB; metabolite binding; score 747; metabolite inhibition
FLT3 (Receptor-type tyrosine-protein kinase FLT3): listed by MetaLinksDB; metabolite inhibition; score 660
KDR (Vascular endothelial growth factor receptor 2): listed by MetaLinksDB; metabolite binding; score 716
LTK (Leukocyte tyrosine kinase receptor): listed by MetaLinksDB; metabolite binding; score 202; metabolite inhibition
NR1I2 (Nuclear receptor subfamily 1 group I member 2): listed by MetaLinksDB; metabolite binding; score 800; metabolite activation
PDGFRB (Platelet-derived growth factor receptor beta): listed by MetaLinksDB; metabolite binding; score 617
RET (Proto-oncogene tyrosine-protein kinase receptor Ret): listed by MetaLinksDB; metabolite inhibition; score 588

Ligand: Erlotinib